Organism: Burkholderia pseudomallei (strain K96243)

Sub-pathway: (S)-dihydroorotate from bicarbonate
Step 2 of 3: Aspartate carbamoyltransferase catalytic subunit, gene pyrB (BPSL2690), UniProt Q63RI2, EC 2.1.3.2
  carbamoyl phosphate + L-aspartate = N-carbamoyl-L-aspartate + phosphate + H(+) [RHEA:20013]
  Evidence for the pathway: by sequence model

Sub-pathway: orotate from (S)-dihydroorotate (quinone route)
Step 1 of 1: Dihydroorotate dehydrogenase (quinone), gene pyrD (BPSL1866), UniProt Q63TV1, EC 1.3.5.2
  (S)-dihydroorotate + a quinone = orotate + a quinol [RHEA:30187]
  Cofactors: FMN
  Location: Cell membrane; Peripheral membrane protein
  Evidence for the pathway: by sequence model

Pathway: UMP biosynthesis via de novo pathway (pyrimidine metabolism) in Burkholderia pseudomallei (strain K96243).
